geranylgeraniol 18-hydroxylase
Rhea reaction RHEA:26233

Enzyme classification: EC 1.14.14.146, geranylgeraniol 18-hydroxylase
Equation: (2E,6E,10E)-geranylgeraniol + reduced [NADPH--hemoprotein reductase] + O2 = plaunotol + oxidized [NADPH--hemoprotein reductase] + H2O + H(+)
Left side:
- (2E,6E,10E)-geranylgeraniol [(E,E,E)-geranylgeraniol]: CHEBI:46762; formula C20H34O, charge 0; SMILES CC(C)=CCC/C(C)=C/CC/C(C)=C/CC/C(C)=C/CO
- reduced [NADPH--hemoprotein reductase]: GENERIC:11964; reactive part FMNH2 (CHEBI:57618)
- O2 [dioxygen]: CHEBI:15379; formula O2, charge 0; SMILES O=O
Right side:
- plaunotol: CHEBI:32023; formula C20H34O2, charge 0; SMILES CC(C)=CCC/C(C)=C/CC/C(=C/CC/C(C)=C/CO)CO
- oxidized [NADPH--hemoprotein reductase]: GENERIC:11965; reactive part FMN (CHEBI:58210)
- H2O [water]: CHEBI:15377; formula H2O, charge 0; SMILES O
- H(+) [hydron]: CHEBI:15378; formula H, charge 1; SMILES [H+]
Reaction SMILES (left to right): CC(C)=CCC/C(C)=C/CC/C(C)=C/CC/C(C)=C/CO.CC1=C(C)C=C2C(=C1)NC1=C(NC(=O)NC1=O)N2C[C@H](O)[C@H](O)[C@H](O)COP(=O)([O-])[O-].O=O>>CC(C)=CCC/C(C)=C/CC/C(=C/CC/C(C)=C/CO)CO.CC1=C(C)C=C2C(=C1)/N=C1/C(=O)[N-]C(=O)N=C1N2C[C@H](O)[C@H](O)[C@H](O)COP(=O)([O-])[O-].[H]O[H].[H+]
Status: approved, chemically balanced.
Cross-references: MetaCyc RXN-10626; KEGG R09122
Comment: Published in: Tansakul, P. and De-Eknamkul, W. Gersanylgeraniol-18-hydroxylase: the last enzyme in the plaunotol biosynthetic pathway in Croton sublyratus. Phytochemistry 47 (1998) 1241-1246.
